Organism: Methanospirillum hungatei JF-1 (strain ATCC 27890 / DSM 864 / NBRC 100397 / JF-1)

Sub-pathway: L-valine from pyruvate
Step 2 of 4: Ketol-acid reductoisomerase (NADP(+)), gene ilvC (Mhun_1245), UniProt Q2FM37, EC 1.1.1.86
  (2R)-2,3-dihydroxy-3-methylbutanoate + NADP(+) = (2S)-2-acetolactate + NADPH + H(+) [RHEA:22068]
  (2R,3R)-2,3-dihydroxy-3-methylpentanoate + NADP(+) = (S)-2-ethyl-2-hydroxy-3-oxobutanoate + NADPH + H(+) [RHEA:13493]
  Cofactors: Mg(2+)
  Function: Involved in the biosynthesis of branched-chain amino acids (BCAA). Catalyzes an alkyl-migration followed by a ketol-acid reduction of (S)-2-acetolactate (S2AL) to yield (R)-2,3-dihydroxy-isovalerate. In the isomerase reaction, S2AL is rearranged via a Mg-dependent methyl migration to produce 3-hydroxy-3-methyl-2-ketobutyrate (HMKB). In the reductase reaction, this 2-ketoacid undergoes a metal-dependent reduction by NADPH to yield (R)-2,3-dihydroxy-isovalerate.
  Evidence for the pathway: by sequence model
Step 3 of 4: Dihydroxy-acid dehydratase, gene ilvD (Mhun_0139), UniProt Q2FMZ1, EC 4.2.1.9
  (2R)-2,3-dihydroxy-3-methylbutanoate => 3-methyl-2-oxobutanoate + H2O [RHEA:24809]
  (2R,3R)-2,3-dihydroxy-3-methylpentanoate => (S)-3-methyl-2-oxopentanoate + H2O [RHEA:27694]
  Cofactors: [2Fe-2S] cluster, Mg(2+)
  Function: Functions in the biosynthesis of branched-chain amino acids. Catalyzes the dehydration of (2R,3R)-2,3-dihydroxy-3-methylpentanoate (2,3-dihydroxy-3-methylvalerate) into 2-oxo-3-methylpentanoate (2-oxo-3-methylvalerate) and of (2R)-2,3-dihydroxy-3-methylbutanoate (2,3-dihydroxyisovalerate) into 2-oxo-3-methylbutanoate (2-oxoisovalerate), the penultimate precursor to L-isoleucine and L-valine, respectively.
  Evidence for the pathway: by sequence model

Pathway: L-valine biosynthesis (amino-acid biosynthesis) in Methanospirillum hungatei JF-1 (strain ATCC 27890 / DSM 864 / NBRC 100397 / JF-1).
